Causal activity model. Organism: Mus musculus.

1. activity of Fabp1 [PMID 15155724]
   is causally upstream of or within step 2 (long-chain fatty acid import into cell) [PMID 15155724]
2. long-chain fatty acid import into cell
   input: phytanic acid [PMID 15155724]
   occurs in: hepatocyte [PMID 15155724]
3. activity of Fabp1 [PMID 15155724]
   is causally upstream of or within step 4 (gene expression) [PMID 15155724]
4. gene expression
   occurs in: hepatocyte [PMID 15155724]
   up-regulation of plasma membrane fatty acid transporter/translocase proteins (glutamic-oxaloacetic transaminase, fatty acid transport protein, and fatty acid translocase, respectively)
5. activity of Fabp1 [PMID 15155724]
   is causally upstream of or within step 6 (fatty acid oxidation) [PMID 15155724]
6. fatty acid oxidation
   input: phytanic acid [PMID 15155724]
   occurs in: peroxisome [PMID 15155724]; hepatocyte [PMID 15155724]
7. activity of Fabp1 [PMID 15155724]
   is causally upstream of or within step 8 (fatty acid metabolic process) [PMID 15155724]
8. fatty acid metabolic process
   input: phytanic acid [PMID 15155724]
   occurs in: hepatocyte [PMID 15155724]
9. activity of Fabp1 [PMID 15155724]
   is causally upstream of or within step 10 (fatty acid metabolic process) [PMID 15155724]
10. fatty acid metabolic process
   input: branched-chain fatty acid [PMID 15155724]
   occurs in: hepatocyte [PMID 15155724]
11. activity of Fabp1 [PMID 15155724]
   is causally upstream of or within step 12 (triglyceride metabolic process) [PMID 15155724]
12. triglyceride metabolic process
   occurs in: hepatocyte [PMID 15155724]

Gene products: Fabp1

Model: Fabp1 mouse PMID:15155724